Organism: Histophilus somni (strain 2336) (Haemophilus somnus)

Sub-pathway: L-methionine from L-homocysteine (MetE route)
Step 1 of 1: 5-methyltetrahydropteroyltriglutamate--homocysteine methyltransferase, gene metE (HSM_1293), UniProt B0UU16, EC 2.1.1.14
  5-methyltetrahydropteroyltri-L-glutamate + L-homocysteine = tetrahydropteroyltri-L-glutamate + L-methionine [RHEA:21196]
  Cofactors: Zn(2+)
  Function: Catalyzes the transfer of a methyl group from 5-methyltetrahydrofolate to homocysteine resulting in methionine formation.
  Evidence for the pathway: by sequence model

Pathway: L-methionine biosynthesis via de novo pathway (amino-acid biosynthesis) in Histophilus somni (strain 2336) (Haemophilus somnus).
